Pathway: UMP biosynthesis via de novo pathway
Organism: Erythrobacter litoralis (strain HTCC2594)

Class: Pyrimidine metabolism

Sub-pathway: (S)-dihydroorotate from bicarbonate
Step 2 of 3: Aspartate carbamoyltransferase catalytic subunit, gene pyrB (ELI_01030), UniProt Q2NDE3, EC 2.1.3.2
  carbamoyl phosphate + L-aspartate = N-carbamoyl-L-aspartate + phosphate + H(+) [RHEA:20013]
  Evidence for the pathway: by sequence model
Step 3 of 3: Dihydroorotase, gene pyrC (ELI_02850), UniProt Q2NCC9, EC 3.5.2.3
  (S)-dihydroorotate + H2O = N-carbamoyl-L-aspartate + H(+) [RHEA:24296]
  Cofactors: Zn(2+)
  Evidence for the pathway: by sequence model

Sub-pathway: orotate from (S)-dihydroorotate (quinone route)
Step 1 of 1: Dihydroorotate dehydrogenase (quinone), gene pyrD (ELI_12815), UniProt Q2N6N6, EC 1.3.5.2
  (S)-dihydroorotate + a quinone = orotate + a quinol [RHEA:30187]
  Cofactors: FMN
  Location: Cell membrane; Peripheral membrane protein
  Evidence for the pathway: by sequence model

Sub-pathway: UMP from orotate
Step 1 of 2: Orotate phosphoribosyltransferase, gene pyrE (ELI_02720), UniProt Q2NCF5, EC 2.4.2.10
  orotidine 5'-phosphate + diphosphate = orotate + 5-phospho-alpha-D-ribose 1-diphosphate [RHEA:10380]
  Cofactors: Mg(2+)
  Function: Catalyzes the transfer of a ribosyl phosphate group from 5-phosphoribose 1-diphosphate to orotate, leading to the formation of orotidine monophosphate (OMP).
  Evidence for the pathway: by sequence model
Step 2 of 2: Orotidine 5'-phosphate decarboxylase, gene pyrF (ELI_07575), UniProt Q2N9N4, EC 4.1.1.23
  orotidine 5'-phosphate + H(+) = UMP + CO2 [RHEA:11596]
  Function: Catalyzes the decarboxylation of orotidine 5'-monophosphate (OMP) to uridine 5'-monophosphate (UMP).
  Evidence for the pathway: by sequence model
